UBE2G2
Type: protein
Organism: Homo sapiens
Identifier: P60604
Protein name: Ubiquitin-conjugating enzyme E2 G2

Targets:
1. UBE2G2 up-regulates the activity of SYVN1 by ubiquitination. PMID 14593114
2. UBE2G2 destabilizes DIO (protein family) by ubiquitination. PMID 29892818
3. UBE2G2 destabilizes DIO2 by ubiquitination at Lys244, Lys237. PMID 29892818